Pathway: NAD(+) biosynthesis
Organism: Helicobacter pylori (strain HPAG1)

Class: Cofactor biosynthesis

Sub-pathway: deamido-NAD(+) from nicotinate D-ribonucleotide
Step 1 of 1: Probable nicotinate-nucleotide adenylyltransferase, gene nadD (HPAG1_1284), UniProt Q1CRS1, EC 2.7.7.18
  nicotinate beta-D-ribonucleotide + ATP + H(+) = deamido-NAD(+) + diphosphate [RHEA:22860]
  Evidence for the pathway: by sequence model

Sub-pathway: NAD(+) from deamido-NAD(+) (ammonia route)
Step 1 of 1: NH(3)-dependent NAD(+) synthetase, gene nadE (HPAG1_0333), UniProt Q1CUH2, EC 6.3.1.5
  deamido-NAD(+) + NH4(+) + ATP = AMP + diphosphate + NAD(+) + H(+) [RHEA:21188]
  Evidence for the pathway: by sequence model

Sub-pathway: quinolinate from iminoaspartate
Step 1 of 1: Quinolinate synthase, gene nadA (HPAG1_1303), UniProt Q1CRQ2, EC 2.5.1.72
  iminosuccinate + dihydroxyacetone phosphate => quinolinate + phosphate + 2 H2O + H(+) [RHEA:25888]
  Cofactors: [4Fe-4S] cluster
  Location: Cytoplasm
  Function: Catalyzes the condensation of iminoaspartate with dihydroxyacetone phosphate to form quinolinate.
  Evidence for the pathway: by sequence model
